dnah9 (ZFIN:ZDB-GENE-020925-1)
GO-CAM causal activity model. Organism: Danio rerio.

Annotated activities:
- dnah9 acts causally upstream of or within epithelial cilium movement involved in determination of left/right asymmetry [PMID 15716348]